MNXR154830: Glucuronidation of atorvastatin lactone to atorvastain lactone ether glucuronide (G3) in hepatocytes

Reaction: UDP + Atorvastatin-lactone-ether-glucuronide / G3 = UDP-alpha-D-glucuronate + atorvastatin lactone
Mass and charge balanced.

The same reaction in each source database:
- BiGG ATVLACGLCURhc (Glucuronidation of atorvastatin lactone to atorvastain lactone ether glucuronide (G3) in hepatocytes): H+ + UDP C9H11N2O12P2 + Atorvastatin-lactone-ether-glucuronide / G3 = UDP-D-glucuronate + Atorvastatin-lactone
- VMH ATVLACGLCURhc: UDP-D-glucuronate + atorvastatin-lactone => h + UDP + atorvastatin-lactone-ether-glucuronide / G3
